Alpha-N-acetylgalactosaminide alpha-2,6-sialyltransferase 3 (ST6GALNAC3, UniProt Q8NDV1)

Organism: Homo sapiens
EC: 2.4.99.-

Function:
Involved in the biosynthesis of ganglioside GD1A from GM1B. Transfers CMP-NeuAc with an alpha-2,6-linkage to GalNAc residue on NeuAc-alpha-2,3-Gal-beta-1,3-GalNAc of glycoproteins and glycolipids. ST6GalNAcIII prefers glycolipids to glycoproteins (By similarity).

Reactions catalysed:
Cytidine monophosphate N-acetylneuraminic acid + GM1b => Cytidine monophosphate + GD1α